sodium arsenite (part 35 of 66)
Homo sapiens, Comparative Toxicogenomics Database, MeSH C017947

- [sodium arsenite results in increased abundance of Arsenic] which results in decreased expression of OSTM1 mRNA (PMID 39836092)
- [[sodium arsenite results in increased abundance of Arsenic] co-treated with [manganese chloride results in increased abundance of Manganese]] results in increased expression of OTUD6B mRNA (PMID 39836092)
- [sodium arsenite results in increased abundance of Arsenic] which results in increased expression of OTUD6B mRNA (PMID 39836092)
- [sodium arsenite results in increased abundance of Arsenic] which results in increased expression of OTX1 mRNA (PMID 39836092)
- sodium arsenite results in decreased expression of and affects the splicing of P2RX4 mRNA (PMID 25879800)
- [[sodium arsenite results in increased abundance of Arsenic] co-treated with [manganese chloride results in increased abundance of Manganese]] results in decreased expression of P2RX4 mRNA (PMID 39836092)
- [sodium arsenite results in increased abundance of Arsenic] which results in decreased expression of P2RX4 mRNA (PMID 39836092)
- [sodium arsenite results in increased abundance of arsenite] which results in decreased expression of P2RY2 mRNA (PMID 38630284)
- [sodium arsenite results in increased abundance of Arsenic] which results in decreased expression of P3H1 mRNA (PMID 39836092)
- [sodium arsenite results in increased abundance of Arsenic] which results in decreased expression of P3H3 mRNA (PMID 39836092)
- [sodium arsenite co-treated with lead acetate] results in decreased expression of P4HA2 protein (PMID 38072110)
- [sodium arsenite co-treated with lead acetate] results in decreased expression of P4HTM protein (PMID 38072110)
- sodium arsenite results in decreased expression of and results in increased activity of PA2G4 protein (PMID 30528433)
- [[sodium arsenite results in increased abundance of Arsenic] co-treated with [manganese chloride results in increased abundance of Manganese]] results in decreased expression of PABIR2 mRNA (PMID 39836092)
- [sodium arsenite results in increased abundance of Arsenic] which results in decreased expression of PABIR2 mRNA (PMID 39836092)
- [sodium arsenite results in increased abundance of Arsenic] which results in increased expression of PABPC3 mRNA (PMID 39836092)
- [[sodium arsenite results in increased abundance of Arsenic] co-treated with [manganese chloride results in increased abundance of Manganese]] results in increased expression of PACC1 mRNA (PMID 39836092)
- [sodium arsenite results in increased abundance of Arsenic] which results in increased expression of PACC1 mRNA (PMID 39836092)
- [[sodium arsenite results in increased abundance of Arsenic] co-treated with [manganese chloride results in increased abundance of Manganese]] results in decreased expression of PAFAH1B3 mRNA (PMID 39836092)
- [sodium arsenite results in increased abundance of Arsenic] which results in decreased expression of PAFAH1B3 mRNA (PMID 39836092)
- [[sodium arsenite results in increased abundance of Arsenic] co-treated with [manganese chloride results in increased abundance of Manganese]] results in increased expression of PAFAH2 mRNA (PMID 39836092)
- [[sodium arsenite results in increased abundance of Arsenic] co-treated with [manganese chloride results in increased abundance of Manganese]] results in increased expression of PAK1IP1 mRNA (PMID 39836092)
- [sodium arsenite results in increased abundance of Arsenic] which results in increased expression of PAK1IP1 mRNA (PMID 39836092)
- [sodium arsenite results in increased abundance of Arsenic] which results in decreased expression of PAK2 mRNA (PMID 39836092)
- [[sodium arsenite results in increased abundance of Arsenic] co-treated with [manganese chloride results in increased abundance of Manganese]] results in increased expression of PAK4 mRNA (PMID 39836092)
- [sodium arsenite results in increased abundance of Arsenic] which results in decreased expression of PALD1 mRNA (PMID 39836092)
- [[sodium arsenite results in increased abundance of Arsenic] co-treated with [manganese chloride results in increased abundance of Manganese]] results in decreased expression of PALM mRNA (PMID 39836092)
- [sodium arsenite co-treated with Tretinoin] results in decreased expression of PALM3 protein (PMID 39571964)
- [[sodium arsenite results in increased abundance of Arsenic] co-treated with [manganese chloride results in increased abundance of Manganese]] results in decreased expression of PANK2 mRNA (PMID 39836092)
- [sodium arsenite results in increased abundance of Arsenic] which results in decreased expression of PANK2 mRNA (PMID 39836092)
- [sodium arsenite results in increased abundance of Arsenic] which results in decreased expression of PANK4 mRNA (PMID 39836092)
- [[sodium arsenite results in increased abundance of Arsenic] co-treated with [manganese chloride results in increased abundance of Manganese]] results in increased expression of PANX1 mRNA (PMID 39836092)
- [sodium arsenite results in increased abundance of Arsenic] which results in increased expression of PANX1 mRNA (PMID 39836092)
- PANX2 protein promotes the reaction [sodium arsenite results in increased expression of TUBB3 mRNA] (PMID 37939567)
- [[sodium arsenite results in increased abundance of Arsenic] co-treated with [manganese chloride results in increased abundance of Manganese]] results in increased expression of PANX2 mRNA (PMID 39836092)
- [sodium arsenite results in increased abundance of Arsenic] which results in increased expression of PANX2 mRNA (PMID 39836092)
- [[sodium arsenite results in increased abundance of Arsenic] co-treated with [manganese chloride results in increased abundance of Manganese]] results in increased expression of PAPOLG mRNA (PMID 39836092)
- [sodium arsenite results in increased abundance of Arsenic] which results in increased expression of PAPOLG mRNA (PMID 39836092)
- [sodium arsenite results in increased abundance of Arsenic] which results in decreased expression of PAPSS1 mRNA (PMID 39836092)
- [sodium arsenite results in increased abundance of Arsenic] which results in decreased expression of PAQR4 mRNA (PMID 39836092)
- [sodium arsenite results in increased abundance of Arsenic] which results in increased expression of PAQR7 mRNA (PMID 39836092)
- [sodium arsenite results in increased abundance of Arsenic] which results in decreased expression of PARN mRNA (PMID 39836092)
- 3-aminobenzamide inhibits the reaction [sodium arsenite results in decreased expression of PARP1 protein] (PMID 36958258)
- [[ABT-737 co-treated with Benzo(a)pyrene] co-treated with [sodium arsenite results in increased abundance of Arsenic]] results in decreased cleavage of PARP1 protein (PMID 32802178)
- [Acetylcysteine affects the abundance of Reactive Oxygen Species] inhibits the reaction [sodium arsenite results in increased cleavage of PARP1 protein] (PMID 24100277)
- Acetylcysteine inhibits the reaction [[sodium arsenite co-treated with TNF protein] results in increased cleavage of PARP1 protein] (PMID 29479036)
- Acetylcysteine inhibits the reaction [sodium arsenite results in increased cleavage of PARP1 protein] (PMID 19536524)
- AKT activator SC79 inhibits the reaction [Lapatinib inhibits the reaction [sodium arsenite results in decreased cleavage of PARP1 protein]] (PMID 32890875)
- bafilomycin A1 promotes the reaction [sodium arsenite results in increased cleavage of PARP1 protein] (PMID 38678786)
- benzoylcarbonyl-aspartyl-glutamyl-valyl-aspartyl-fluoromethyl ketone inhibits the reaction [sodium arsenite results in increased cleavage of PARP1 protein] (PMID 21642427)
- benzyloxycarbonyl-valyl-alanyl-aspartic acid analog inhibits the reaction [sodium arsenite results in increased cleavage of PARP1 protein] (PMID 21642427)
- BIX 01294 inhibits the reaction [[sodium arsenite results in increased abundance of Arsenic] which results in decreased expression of PARP1 protein] (PMID 33378118)
- Chloroquine promotes the reaction [sodium arsenite results in increased activity of PARP1 protein] (PMID 36958258)
- Curcumin inhibits the reaction [sodium arsenite results in increased cleavage of PARP1 protein] (PMID 23710286)
- epigallocatechin gallate inhibits the reaction [sodium arsenite results in increased expression of PARP1 mRNA] (PMID 38146662)
- Ginkgo biloba extract inhibits the reaction [[sodium arsenite results in increased abundance of Arsenic] which results in decreased expression of PARP1 mRNA] (PMID 33378118)
- Lapatinib inhibits the reaction [sodium arsenite results in decreased cleavage of PARP1 protein] (PMID 32890875)
- Lithium inhibits the reaction [sodium arsenite results in increased cleavage of PARP1 protein] (PMID 17849503)
- Niacinamide inhibits the reaction [sodium arsenite results in decreased expression of PARP1 protein] (PMID 36958258)
- Roscovitine inhibits the reaction [sodium arsenite results in increased cleavage of PARP1 protein] (PMID 18501396)
- SB 203580 inhibits the reaction [Lapatinib inhibits the reaction [sodium arsenite results in decreased cleavage of PARP1 protein]] (PMID 32890875)
- SB 203580 promotes the reaction [[sodium arsenite co-treated with TNF protein] results in increased cleavage of PARP1 protein] (PMID 29479036)
- SB 216763 inhibits the reaction [sodium arsenite results in increased cleavage of PARP1 protein] (PMID 17849503)
- Sirolimus inhibits the reaction [[[ABT-737 co-treated with Benzo(a)pyrene] co-treated with [sodium arsenite results in increased abundance of Arsenic]] results in decreased cleavage of PARP1 protein] (PMID 32802178)
- sodium arsenite binds to and affects the folding of PARP1 protein (PMID 24275069)
- sodium arsenite binds to and results in decreased activity of PARP1 protein (PMID 28552776)
- [sodium arsenite co-treated with 2-(2-amino-3-methoxyphenyl)-4H-1-benzopyran-4-one] results in increased cleavage of PARP1 protein (PMID 15028728)
- [sodium arsenite co-treated with Hydrogen Peroxide] results in increased cleavage of PARP1 protein (PMID 18977016)
- [sodium arsenite co-treated with TNF protein] results in increased cleavage of PARP1 protein (PMID 29479036)
- [sodium arsenite co-treated with Vitamin K 3] results in increased cleavage of PARP1 protein (PMID 19082730)
- sodium arsenite inhibits the reaction [PARP1 protein binds to Zinc] (PMID 31152818)
- sodium arsenite inhibits the reaction [Zinc binds to PARP1 protein] (PMID 24275069, 28552776, 36087615)
- sodium arsenite results in decreased activity of and results in increased nitrosation of PARP1 protein (PMID 31152818)
- sodium arsenite results in decreased expression of and results in increased cleavage of PARP1 protein (PMID 36958258)
- [sodium arsenite results in increased abundance of Arsenic] which results in decreased expression of PARP1 mRNA (PMID 33378118)
- [sodium arsenite results in increased abundance of Arsenic] which results in decreased expression of PARP1 protein (PMID 33378118)
- [sodium arsenite results in increased abundance of Arsenic] which results in increased cleavage of PARP1 protein (PMID 32188015)
- tetramethylpyrazine inhibits the reaction [sodium arsenite results in increased cleavage of PARP1 protein] (PMID 26404762)
- TP53 protein inhibits the reaction [sodium arsenite results in increased cleavage of PARP1 protein] (PMID 16614167)
- Uric Acid inhibits the reaction [sodium arsenite inhibits the reaction [PARP1 protein binds to Zinc]] (PMID 31152818)
- Uric Acid inhibits the reaction [sodium arsenite results in decreased activity of and results in increased nitrosation of PARP1 protein] (PMID 31152818)
- USP7 protein affects the reaction [[[ABT-737 co-treated with Benzo(a)pyrene] co-treated with [sodium arsenite results in increased abundance of Arsenic]] results in decreased cleavage of PARP1 protein] (PMID 32802178)
- Wortmannin inhibits the reaction [[[ABT-737 co-treated with Benzo(a)pyrene] co-treated with [sodium arsenite results in increased abundance of Arsenic]] results in decreased cleavage of PARP1 protein] (PMID 32802178)
- Wortmannin promotes the reaction [sodium arsenite results in increased degradation of PARP1 protein] (PMID 12614848)
- XIAP protein inhibits the reaction [sodium arsenite results in increased cleavage of PARP1 protein] (PMID 22627131)
- zinc chloride inhibits the reaction [sodium arsenite results in decreased activity of PARP1 protein] (PMID 19056730)
- Zinc inhibits the reaction [sodium arsenite inhibits the reaction [Zinc binds to PARP1 protein]] (PMID 24275069)
- Zinc inhibits the reaction [sodium arsenite results in decreased activity of PARP1 protein] (PMID 24275069, 28552776)
- [sodium arsenite results in increased abundance of Arsenic] which results in decreased expression of PARP12 mRNA (PMID 39836092)
- [sodium arsenite results in increased abundance of Arsenic] which results in decreased expression of PARP16 mRNA (PMID 39836092)
- [[sodium arsenite results in increased abundance of Arsenic] co-treated with [manganese chloride results in increased abundance of Manganese]] results in decreased expression of PARP2 mRNA (PMID 39836092)
- [sodium arsenite results in increased abundance of Arsenic] which results in decreased expression of PARP4 mRNA (PMID 39836092)
- [sodium arsenite results in increased abundance of Arsenic] which results in decreased expression of PARP6 mRNA (PMID 39836092)
- [[sodium arsenite results in increased abundance of Arsenic] co-treated with [manganese chloride results in increased abundance of Manganese]] results in decreased expression of PARP8 mRNA (PMID 39836092)
- [sodium arsenite results in increased abundance of Arsenic] which results in increased expression of PARS2 mRNA (PMID 39836092)
- [sodium arsenite results in increased abundance of Arsenic] which results in decreased expression of PASK mRNA (PMID 39836092)
- [[sodium arsenite results in increased abundance of Arsenic] co-treated with [manganese chloride results in increased abundance of Manganese]] results in decreased expression of PAXIP1 mRNA (PMID 39836092)
- [[sodium arsenite results in increased abundance of Arsenic] co-treated with [manganese chloride results in increased abundance of Manganese]] results in decreased expression of PAXX mRNA (PMID 39836092)
- [sodium arsenite results in increased abundance of Arsenic] which results in decreased expression of PAXX mRNA (PMID 39836092)
- [sodium arsenite co-treated with Tretinoin] results in decreased expression of PBK protein (PMID 39571964)
- [sodium arsenite co-treated with Tretinoin] results in decreased expression of PBRM1 protein (PMID 39571964)
- [[sodium arsenite results in increased abundance of Arsenic] co-treated with [manganese chloride results in increased abundance of Manganese]] results in decreased expression of PBX1 mRNA (PMID 39836092)
- [sodium arsenite results in increased abundance of Arsenic] which results in decreased expression of PBX1 mRNA (PMID 39836092)
- [[sodium arsenite results in increased abundance of Arsenic] co-treated with [manganese chloride results in increased abundance of Manganese]] results in decreased expression of PBXIP1 mRNA (PMID 39836092)
- [[sodium arsenite results in increased abundance of Arsenic] co-treated with [manganese chloride results in increased abundance of Manganese]] results in increased expression of PCBD1 mRNA (PMID 39836092)
- [sodium arsenite results in increased abundance of Arsenic] which results in increased expression of PCBD1 mRNA (PMID 39836092)
- sodium arsenite inhibits the reaction [PCBP1 protein binds to Ribonucleotides] (PMID 30528433)
- [[sodium arsenite results in increased abundance of Arsenic] co-treated with [manganese chloride results in increased abundance of Manganese]] results in decreased expression of PCCA mRNA (PMID 39836092)
- [[sodium arsenite results in increased abundance of Arsenic] co-treated with [manganese chloride results in increased abundance of Manganese]] results in decreased expression of PCCB mRNA (PMID 39836092)
- [sodium arsenite results in increased abundance of Arsenic] which results in decreased expression of PCCB mRNA (PMID 39836092)
- [[sodium arsenite results in increased abundance of Arsenic] co-treated with [manganese chloride results in increased abundance of Manganese]] results in decreased expression of PCDH10 mRNA (PMID 39836092)
- [sodium arsenite results in increased abundance of Arsenic] which results in decreased expression of PCDH10 mRNA (PMID 39836092)
- [sodium arsenite results in increased abundance of Arsenic] which results in decreased expression of PCDH18 mRNA (PMID 39836092)
- [sodium arsenite results in increased abundance of Arsenic] which results in decreased expression of PCED1A mRNA (PMID 39836092)
- [sodium arsenite results in increased abundance of Arsenic] which results in increased expression of PCGF5 mRNA (PMID 39836092)
- [[sodium arsenite results in increased abundance of Arsenic] co-treated with [manganese chloride results in increased abundance of Manganese]] results in decreased expression of PCID2 mRNA (PMID 39836092)
- [sodium arsenite results in increased abundance of Arsenic] which results in decreased expression of PCID2 mRNA (PMID 39836092)
- [[sodium arsenite results in increased abundance of Arsenic] co-treated with [manganese chloride results in increased abundance of Manganese]] results in decreased expression of PCIF1 mRNA (PMID 39836092)
- [sodium arsenite results in increased abundance of Arsenic] which results in decreased expression of PCIF1 mRNA (PMID 39836092)
- [[sodium arsenite results in increased abundance of Arsenic] co-treated with [manganese chloride results in increased abundance of Manganese]] results in decreased expression of PCMTD1 mRNA (PMID 39836092)
- [[sodium arsenite results in increased abundance of Arsenic] co-treated with [manganese chloride results in increased abundance of Manganese]] results in decreased expression of PCMTD2 mRNA (PMID 39836092)
- [sodium arsenite results in increased abundance of Arsenic] which results in decreased expression of PCMTD2 mRNA (PMID 39836092)
- 4,6-dimorpholino-N-(4-nitrophenyl)-1,3,5-triazin-2-amine promotes the reaction [sodium arsenite results in increased expression of PCNA protein] (PMID 38977090)
- AKT activator SC79 inhibits the reaction [Lapatinib inhibits the reaction [sodium arsenite results in increased expression of PCNA protein]] (PMID 32890875)
- Deoxyglucose inhibits the reaction [4,6-dimorpholino-N-(4-nitrophenyl)-1,3,5-triazin-2-amine promotes the reaction [sodium arsenite results in increased expression of PCNA protein]] (PMID 38977090)
- Deoxyglucose inhibits the reaction [roxadustat promotes the reaction [sodium arsenite results in increased expression of PCNA protein]] (PMID 38977090)
- Deoxyglucose inhibits the reaction [sodium arsenite results in increased expression of PCNA protein] (PMID 38977090)
- Genistein affects the reaction [[sodium arsenite results in increased abundance of Arsenic] which affects the expression of PCNA protein] (PMID 33396024)
- [Genistein co-treated with Lapatinib] affects the reaction [[sodium arsenite results in increased abundance of Arsenic] which affects the expression of PCNA protein] (PMID 33396024)
- Glutamine deficiency inhibits the reaction [sodium arsenite results in increased expression of PCNA protein] (PMID 33781819)
- Lapatinib inhibits the reaction [sodium arsenite results in increased expression of PCNA protein] (PMID 32890875)
- LY 290042 affects the reaction [[sodium arsenite results in increased abundance of Arsenic] which affects the expression of PCNA protein] (PMID 33396024)
- Matrines inhibits the reaction [sodium arsenite results in increased expression of PCNA protein] (PMID 39201564)
- ML-265 inhibits the reaction [sodium arsenite results in increased expression of PCNA protein] (PMID 38977090)
- PKM protein affects the reaction [sodium arsenite results in increased expression of PCNA protein] (PMID 38977090)
- reparixin affects the reaction [[sodium arsenite results in increased abundance of Arsenic] which affects the expression of PCNA protein] (PMID 33396024)
- roxadustat promotes the reaction [sodium arsenite results in increased expression of PCNA protein] (PMID 38977090)
- SB 203580 inhibits the reaction [Lapatinib inhibits the reaction [sodium arsenite results in increased expression of PCNA protein]] (PMID 32890875)
- SLC1A5 protein affects the reaction [sodium arsenite results in increased expression of PCNA protein] (PMID 33781819)
- [sodium arsenite co-treated with Estradiol] results in increased expression of PCNA mRNA (PMID 23804311)
- [sodium arsenite results in increased abundance of Arsenic] which affects the expression of PCNA protein (PMID 33396024)
- sodium arsenite results in increased phosphorylation of and results in decreased activity of PCNA protein (PMID 25907674)
- STAT3 protein promotes the reaction [sodium arsenite results in increased expression of PCNA mRNA] (PMID 28444938)
- STAT3 protein promotes the reaction [sodium arsenite results in increased expression of PCNA protein] (PMID 28444938)
- stattic affects the reaction [[sodium arsenite results in increased abundance of Arsenic] which affects the expression of PCNA protein] (PMID 33396024)
- U 0126 affects the reaction [[sodium arsenite results in increased abundance of Arsenic] which affects the expression of PCNA protein] (PMID 33396024)
- WZB117 inhibits the reaction [4,6-dimorpholino-N-(4-nitrophenyl)-1,3,5-triazin-2-amine promotes the reaction [sodium arsenite results in increased expression of PCNA protein]] (PMID 38977090)
- WZB117 inhibits the reaction [roxadustat promotes the reaction [sodium arsenite results in increased expression of PCNA protein]] (PMID 38977090)
- WZB117 inhibits the reaction [sodium arsenite results in increased expression of PCNA protein] (PMID 38977090)
- [sodium arsenite results in increased abundance of Arsenic] which results in decreased expression of PCNX3 mRNA (PMID 39836092)
- [sodium arsenite results in increased abundance of Arsenic] which results in decreased expression of PCOLCE mRNA (PMID 39836092)
- [[sodium arsenite results in increased abundance of Arsenic] co-treated with [manganese chloride results in increased abundance of Manganese]] results in increased expression of PCOLCE2 mRNA (PMID 39836092)
- [sodium arsenite results in increased abundance of Arsenic] which results in increased expression of PCOLCE2 mRNA (PMID 39836092)
- [sodium arsenite results in increased abundance of Arsenic] which results in decreased expression of PCYOX1L mRNA (PMID 39836092)
- [[sodium arsenite results in increased abundance of Arsenic] co-treated with [manganese chloride results in increased abundance of Manganese]] results in increased expression of PCYT1A mRNA (PMID 39836092)
- [sodium arsenite results in increased abundance of Arsenic] which results in increased expression of PCYT1A mRNA (PMID 39836092)
- [sodium arsenite co-treated with Tretinoin] results in decreased expression of PCYT2 protein (PMID 39571964)
- [[sodium arsenite results in increased abundance of Arsenic] co-treated with [manganese chloride results in increased abundance of Manganese]] results in increased expression of PDCD1LG2 mRNA (PMID 39836092)
- [sodium arsenite results in increased abundance of Arsenic] which results in increased expression of PDCD1LG2 mRNA (PMID 39836092)
- [[sodium arsenite results in increased abundance of Arsenic] co-treated with [manganese chloride results in increased abundance of Manganese]] results in increased expression of PDCD2 mRNA (PMID 39836092)
- [sodium arsenite results in increased abundance of Arsenic] which results in increased expression of PDCD2L mRNA (PMID 39836092)
- [[sodium arsenite results in increased abundance of Arsenic] co-treated with [manganese chloride results in increased abundance of Manganese]] results in increased expression of PDCD5 mRNA (PMID 39836092)
- [sodium arsenite results in increased abundance of Arsenic] which results in increased expression of PDCD5 mRNA (PMID 39836092)
- sodium arsenite results in increased expression of and affects the splicing of PDCD6 mRNA (PMID 25879800)
- [[sodium arsenite results in increased abundance of Arsenic] co-treated with [manganese chloride results in increased abundance of Manganese]] results in increased expression of PDCL3 mRNA (PMID 39836092)
- [sodium arsenite results in increased abundance of Arsenic] which results in increased expression of PDCL3 mRNA (PMID 39836092)
- [[sodium arsenite results in increased abundance of Arsenic] co-treated with [manganese chloride results in increased abundance of Manganese]] results in increased expression of PDE12 mRNA (PMID 39836092)
- [sodium arsenite results in increased abundance of Arsenic] which results in increased expression of PDE12 mRNA (PMID 39836092)
- [sodium arsenite results in increased abundance of Arsenic] which results in decreased expression of PDE1C mRNA (PMID 39836092)
- [[sodium arsenite results in increased abundance of Arsenic] co-treated with [manganese chloride results in increased abundance of Manganese]] results in decreased expression of PDE4B mRNA (PMID 39836092)
- [sodium arsenite results in increased abundance of Arsenic] which results in decreased expression of PDE4B mRNA (PMID 39836092)
- [[sodium arsenite results in increased abundance of Arsenic] co-treated with [manganese chloride results in increased abundance of Manganese]] results in decreased expression of PDE4D mRNA (PMID 39836092)
- [sodium arsenite results in increased abundance of Arsenic] which results in decreased expression of PDE4D mRNA (PMID 39836092)
- [[sodium arsenite results in increased abundance of Arsenic] co-treated with [manganese chloride results in increased abundance of Manganese]] results in decreased expression of PDE5A mRNA (PMID 39836092)
- [sodium arsenite results in increased abundance of Arsenic] which results in decreased expression of PDE5A mRNA (PMID 39836092)
- [sodium arsenite results in increased abundance of Arsenic] which results in decreased expression of PDE7B mRNA (PMID 39836092)
- [sodium arsenite results in increased abundance of Arsenic] which results in decreased expression of PDE8A mRNA (PMID 39836092)
- [sodium arsenite results in increased abundance of Arsenic] which results in decreased expression of PDGFA mRNA (PMID 39836092)
- [[sodium arsenite results in increased abundance of Arsenic] co-treated with [manganese chloride results in increased abundance of Manganese]] results in decreased expression of PDGFC mRNA (PMID 39836092)
- [sodium arsenite results in increased abundance of Arsenic] which results in decreased expression of PDGFC mRNA (PMID 39836092)
- [[sodium arsenite results in increased abundance of Arsenic] co-treated with [manganese chloride results in increased abundance of Manganese]] results in decreased expression of PDGFRB mRNA (PMID 39836092)
- [sodium arsenite results in increased abundance of Arsenic] which results in decreased expression of PDGFRB mRNA (PMID 39836092)
- [sodium arsenite results in increased abundance of Arsenic] which results in decreased expression of PDHA1 mRNA (PMID 39836092)
- [sodium arsenite results in increased abundance of Arsenic] which results in decreased expression of PDHX mRNA (PMID 39836092)
- Acetylcysteine inhibits the reaction [sodium arsenite results in increased phosphorylation of PDK1 protein] (PMID 39490166)
- sodium arsenite results in increased expression of and results in increased methylation of PDK1 3' UTR (PMID 37061066)
- YTHDF1 protein affects the reaction [sodium arsenite results in increased expression of PDK1 protein] (PMID 37061066)
- [[sodium arsenite results in increased abundance of Arsenic] co-treated with [manganese chloride results in increased abundance of Manganese]] results in decreased expression of PDK2 mRNA (PMID 39836092)
- [sodium arsenite results in increased abundance of Arsenic] which results in decreased expression of PDK2 mRNA (PMID 39836092)
- sodium arsenite inhibits the reaction [BRD4770 results in increased expression of PDK4 mRNA] (PMID 27217333)
- sodium arsenite inhibits the reaction [BRD4770 results in increased expression of PDK4 protein] (PMID 27217333)
- [sodium arsenite results in increased abundance of Arsenic] which results in increased expression of PDLIM5 mRNA (PMID 39836092)
- [[sodium arsenite results in increased abundance of Arsenic] co-treated with [manganese chloride results in increased abundance of Manganese]] results in increased expression of PDP2 mRNA (PMID 39836092)
- [sodium arsenite results in increased abundance of Arsenic] which results in increased expression of PDP2 mRNA (PMID 39836092)
- sodium arsenite promotes the reaction [YTHDF1 protein binds to PDPK1 mRNA] (PMID 36444808)
- [sodium arsenite results in increased abundance of Arsenic] which results in increased expression of PDPK1 mRNA (PMID 39836092)
- sodium arsenite results in increased expression of and results in increased methylation of PDPK1 mRNA (PMID 36444808)
- YTHDF1 protein affects the reaction [sodium arsenite results in increased expression of PDPK1 mRNA] (PMID 36444808)
- YTHDF1 protein affects the reaction [sodium arsenite results in increased expression of PDPK1 protein] (PMID 36444808)
- [Glucose co-treated with sodium arsenite] affects the localization of PDX1 protein (PMID 11574405)
- SB 203580 inhibits the reaction [[Glucose co-treated with sodium arsenite] affects the localization of PDX1 protein] (PMID 11574405)
- SB 203580 inhibits the reaction [sodium arsenite affects the localization of PDX1 protein] (PMID 9873045)
- SB 203580 inhibits the reaction [sodium arsenite results in increased phosphorylation of and results in increased activity of PDX1 protein] (PMID 9873045)
- sodium arsenite results in increased phosphorylation of and results in increased activity of PDX1 protein (PMID 9873045)
- [sodium arsenite results in increased abundance of Arsenic] which results in decreased expression of PDXK mRNA (PMID 39836092)
